OR2L13: pathway-derived functional interactions
Reactome functional interaction network. Organism: Homo sapiens.

- OR2L13 is acted on by [activation] REEP1.
- OR2L13 is functionally linked, without direction, to [same complex, shared input] GNAL, GNB1, GNG13, RTP1, RTP2.